Pathway: acetyl-CoA biosynthesis
Organism: Staphylococcus aureus (strain Mu50 / ATCC 700699)

Class: Metabolic intermediate biosynthesis

Sub-pathway: acetyl-CoA from acetate
Step 1 of 2: Acetate kinase, gene ackA (SAV1711), UniProt Q931P6, EC 2.7.2.1
  acetate + ATP = acetyl phosphate + ADP [RHEA:11352]
  Cofactors: Mg(2+), Mn(2+)
  Location: Cytoplasm
  Evidence for the pathway: by sequence model
Step 2 of 2: Phosphate acetyltransferase, gene pta (SAV0588), UniProt P65862, EC 2.3.1.8
  acetyl-CoA + phosphate = acetyl phosphate + CoA [RHEA:19521]
  Location: Cytoplasm
